Hydroxylamine
Mus musculus, Comparative Toxicogenomics Database, MeSH D019811

Interactions in context:
- Hydroxylamine inhibits the reaction [CAT protein results in decreased susceptibility to Paraquat] (PMID 10699569)
- Hydroxylamine inhibits the reaction [SRR protein results in increased abundance of D-Aspartic Acid] (PMID 27387750)
- Pyridoxal Phosphate inhibits the reaction [Hydroxylamine inhibits the reaction [SRR protein results in increased abundance of D-Aspartic Acid]] (PMID 27387750)
